YWHAH (tyrosine 3-monooxygenase/tryptophan 5-monooxygenase activation protein, eta polypeptide)
Signalling relations curated in SPIKE. Organism: Homo sapiens.

Member of: 14-3-3 (family)
Interacts with: CSNK1A1 (IP) [PMID 19860830]; NEK1 (Y2H) [PMID 14690447, 17145710]; ZHX2 [PMID 17979178]; MARK4 (Y2H) [PMID 14676191, 17145710]; CDC25B (Y2H) [PMID 10713667]; PRKD2 [PMID 17962809]; TSC2 [PMID 12438239]; EPB41L3 (IP) [PMID 16713569]; PARD3 (Y2H) [PMID 14676191, 17145710]; PARD6B (Y2H) [PMID 14676191, 17145710]; PARD6A (Y2H) [PMID 14676191, 17145710]; HNRNPD (Y2H) [PMID 16902409, 17145710]; UBXN2B [PMID 16902409]; PRKCI (Y2H) [PMID 14676191, 17145710]; MDM4 (IP) [PMID 16511560]; MAP3K5 (Y2H) [PMID 15023544, 17145710]; PTH1R [PMID 12595070]; GREM1 (Y2H) [PMID 16545136, 17145710]; ABL1 (Y2H) [PMID 17145710]; CAMKK1 (IP) [PMID 18242179]; MAP3K3 (Y2H) [PMID 14743216, 17145710]; YWHAE (Y2H) [PMID 20936779]; PDPK1 [PMID 12177059]; CDK14 (Y2H) [PMID 16775625, 17145710]; CSNK1E [PMID 19860830]